Riboflavin metabolism in an organism that the file does not name
Subsystem of Published model iCB925, a genome-scale metabolic model of an organism that the file does not name. It holds 2 reactions and 2 genes.
The model file names no subsystems; reactions are grouped by the subsystem or pathway that their identifiers have in BiGG, VMH, KEGG or MetaCyc, so a group may be only a fragment of its pathway.

1. GTP cyclohydrolase II
   gtp + 3 h2o => 25dhpp + for + 2 h + ppi  (cytoplasm)
   Genes: Cbei_1226

2. Diaminohydroxyphosphoribosylaminopyrimidine deaminase
   25dhpp + h2o + h => 5apru + nh4  (cytoplasm)
   Genes: Cbei_1224